Xanthommatin (cpd01353) in ModelSEED biochemistry

formula C20H12N3O8, charge -1, mass 421.0; SMILES N[C@@H](CC(=O)c1cccc2oc3cc(=O)c4nc(C(=O)O)cc(=O)c-4c-3[nH]c12)C(=O)[O-]; InChIKey VFEHUOONGRUTQV-QMMMGPOBSA-M

Synonyms: 11-(3-azaniumyl-3-carboxylatopropanoyl)-1-hydroxy-5-oxo-5H-pyrido[3,2-a]phenoxazine-3-carboxylate; xanthommatin anion

KEGG C01969; MetaCyc XANTHOMMATIN; ChEBI 57808

Formed in:
- NAD + 5,12-Dihydroxanthommatin <=> NADH + H+ + Xanthommatin (rxn02686, EC 1.3.1.41)
- Acceptor + uncyclized xanthommatin <=> NH3 + 2 H+ + Xanthommatin + Donor-H2 (rxn59656)
Consumed in:
- Xanthommatin => CO2 + decarboxylated xanthommatin (rxn59498)
- Methanol + Xanthommatin => H2O + alpha3-methoxyxanthommatin (rxn60422)